Ubiquinone and other terpenoid-quinone biosynthesis in Acinetobacter baumannii ATCC 19606 = CIP 70.34 = JCM 6841
Subsystem of Curated model of A. baumannii ATCC 19606 (BioModels MODEL2406250008), a genome-scale metabolic model of Acinetobacter baumannii ATCC 19606 = CIP 70.34 = JCM 6841. It holds 17 reactions and 28 genes.

reaction | equation | compartment | EC | gene rule | PMID
L-tyrosine:2-oxoglutarate aminotransferase | 3-(4-Hydroxyphenyl)pyruvate + L-Glutamate <-> 2-Oxoglutarate + L-Tyrosine | cytoplasm | 2.6.1.1, 2.6.1.5, 2.6.1.9, 2.6.1.57 | PROKKA_00510 or PROKKA_02062 or PROKKA_01033 | -
Chorismate pyruvate-lyase (4-hydroxybenzoate-forming) | Chorismate -> 4-Hydroxybenzoate + Pyruvate | cytoplasm | 4.1.3.40 | PROKKA_02199 | -
all-trans-octaprenyl-diphosphate:4-hydroxybenzoate 3-octaprenyltransferase | all-trans-Octaprenyl diphosphate + 4-Hydroxybenzoate -> 3-Octaprenyl-4-hydroxybenzoate + Diphosphate | cytoplasm | 2.5.1.39 | PROKKA_02200 | -
chorismate hydroxymutase | Chorismate <-> Isochorismate | cytoplasm | 5.4.4.2 | PROKKA_02179 | -
4-Hydroxyphenylpyruvate:oxygen oxidoreductase (hydroxylating,decarboxylating) | 3-(4-Hydroxyphenyl)pyruvate + Oxygen -> Homogentisate + CO2 | cytoplasm | 1.13.11.27 | PROKKA_01312 | -
NADH:menaquinone oxidoreductase | NADH + Menaquinone + H+ -> NAD+ + Menaquinol | cytoplasm | 1.6.5.2 | (PROKKA_00444 and PROKKA_00442 and PROKKA_00440 and PROKKA_00438 and PROKKA_00436 and PROKKA_00434 and PROKKA_00432 and PROKKA_00433 and PROKKA_00435 and PROKKA_00437 and PROKKA_00439 and PROKKA_00441 and PROKKA_00443 and (PROKKA_02088 or PROKKA_02802)) or PROKKA_01821 | -
(1R,6R)-6-hydroxy-2-succinylcyclohexa-2,4-diene-1-carboxylate hydrolyase (2-succinylbenzoate-forming) | (1R,6R)-6-Hydroxy-2-succinylcyclohexa-2,4-diene-1-carboxylate -> 2-Succinylbenzoate + H2O | cytoplasm | 4.2.1.113 | - | -
O-Succinylbenzoate:CoA ligase (AMP-forming) | 2-Succinylbenzoate + ATP + CoA -> AMP + Diphosphate + 2-Succinylbenzoyl-CoA | cytoplasm | 6.2.1.26 | - | -
Ubiquinone biosynthesis protein | 2-Hexaprenyl-3-methyl-6-methoxy-1,4-benzoquinone + Oxygen + NADPH + H+ <-> 2-Hexaprenyl-3-methyl-5-hydroxy-6-methoxy-1,4-benzoquinone + NADP+ + H2O | cytoplasm | 1.14.13.- | PROKKA_02509 | -
ubiquinone biosynthesis protein | 2-Octaprenylphenol + Oxygen + NADPH + H+ -> 2-Octaprenyl-6-hydroxyphenol + NADP+ + H2O | cytoplasm | 1.14.13.- | PROKKA_00778 | -
S-adenosyl-L-methionine:3-(all-trans-octaprenyl)benzene-1,2-diol 2-O-methyltransferase | 2-Octaprenyl-6-hydroxyphenol + S-Adenosyl-L-methionine -> 2-Octaprenyl-6-methoxyphenol + S-Adenosyl-L-homocysteine | cytoplasm | 2.1.1.222 | PROKKA_01118 | -
2-octaprenyl-6-methoxyphynol hydroxylase | 2-Octaprenyl-6-methoxyphenol + Oxygen + NADPH -> 2-Octaprenyl-6-methoxy-1,4-benzoquinone + NADP+ + H2O | cytoplasm | 1.14.13.- | PROKKA_00011 | -
R04990 | 2-Octaprenyl-6-methoxy-1,4-benzoquinone + S-Adenosyl-L-methionine -> 2-Octaprenyl-3-methyl-6-methoxy-1,4-benzoquinone + S-Adenosyl-L-homocysteine | cytoplasm | 2.1.1.201 | PROKKA_00776 | -
all-trans-polyprenyl diphosphate:1,4-dihydroxy-2-naphthoate polyprenyltransferase | 1,4-Dihydroxy-2-naphthoate + all-trans-Octaprenyl diphosphate -> Diphosphate + CO2 + 2-Demethylmenaquinone | cytoplasm | 2.5.1.74 | PROKKA_02200 | -
menaquinone biosynthesis methyltransferase | 2-Phytyl-1,4-naphthoquinone + S-Adenosyl-L-methionine -> Phylloquinone + S-Adenosyl-L-homocysteine | cytoplasm | 2.1.1.163 | PROKKA_00776 | -
NADH:phylloquinone oxidoreductase | NADH + H+ + Phylloquinone <-> NAD+ + Phylloquinol | cytoplasm | 1.6.5.2 | PROKKA_01821 | -
CO2 permease | External [extracellular] <-> CO2 [cytoplasm] | several | 4.1.1.90 | - | -

Genes: PROKKA_00510, PROKKA_02062, PROKKA_01033, PROKKA_02199, PROKKA_02179, PROKKA_01312, PROKKA_00444, PROKKA_00442, PROKKA_00440, PROKKA_00438, PROKKA_00436, PROKKA_00434, PROKKA_00432, PROKKA_00433, PROKKA_00435, PROKKA_00437, PROKKA_00439, PROKKA_00441, PROKKA_00443, PROKKA_02088, PROKKA_02802, PROKKA_01821, PROKKA_02509, PROKKA_00778, PROKKA_01118, PROKKA_00011, PROKKA_00776, PROKKA_02200